Curated chemical-gene interactions, Comparative Toxicogenomics Database
Organism: Rattus norvegicus

The compound results in increased expression of mRNA:
- Apex2, Ccl2, Ccnd1, Ccnd2, Cyp2e1, Il1b, Tnf, Xrcc6 (PMID 26332274)
- Cdkn1a (PMID 10451498)

The compound results in decreased expression of protein:
- Cbs, Cth, Mpst (PMID 33486070)

The compound results in decreased activity of protein:
- Cat (PMID 19913070)

The compound results in increased mutagenesis of gene:
- Hprt1 (PMID 32529823)

The compound affects the localization of protein:
- Plcb1 (PMID 12850505)

The compound results in increased expression of protein:
- Plcg1 (PMID 12850505)

Interactions in context:
- Acetylcysteine inhibits the reaction [the compound results in increased expression of APEX2 mRNA] (PMID 26332274)
- alpha-Tocopherol inhibits the reaction [the compound results in increased expression of APEX2 mRNA] (PMID 26332274)
- Plant Extracts inhibits the reaction [the compound results in increased expression of APEX2 mRNA] (PMID 26332274)
- Curcumin inhibits the reaction [the compound results in decreased activity of CAT protein] (PMID 19913070)
- Acetylcysteine inhibits the reaction [the compound results in increased expression of CCL2 mRNA] (PMID 26332274)
- alpha-Tocopherol inhibits the reaction [the compound results in increased expression of CCL2 mRNA] (PMID 26332274)
- Plant Extracts inhibits the reaction [the compound results in increased expression of CCL2 mRNA] (PMID 26332274)
- Acetylcysteine inhibits the reaction [the compound results in increased expression of CCND1 mRNA] (PMID 26332274)
- alpha-Tocopherol inhibits the reaction [the compound results in increased expression of CCND1 mRNA] (PMID 26332274)
- Plant Extracts inhibits the reaction [the compound results in increased expression of CCND1 mRNA] (PMID 26332274)
- Acetylcysteine inhibits the reaction [the compound results in increased expression of CCND2 mRNA] (PMID 26332274)
- alpha-Tocopherol inhibits the reaction [the compound results in increased expression of CCND2 mRNA] (PMID 26332274)
- Plant Extracts inhibits the reaction [the compound results in increased expression of CCND2 mRNA] (PMID 26332274)
- Acetylcysteine inhibits the reaction [the compound results in increased expression of CDKN1A mRNA] (PMID 26332274)
- alpha-Tocopherol inhibits the reaction [the compound results in increased expression of CDKN1A mRNA] (PMID 26332274)
- Plant Extracts inhibits the reaction [the compound results in increased expression of CDKN1A mRNA] (PMID 26332274)
- Acetylcysteine promotes the reaction [the compound results in increased expression of CYP2E1 mRNA] (PMID 26332274)
- the compound inhibits the reaction [[Benzene results in increased expression of CYP2E1 protein] which results in increased metabolism of Benzene] (PMID 9010585)
- alpha-Tocopherol promotes the reaction [the compound results in increased expression of CYP2E1 mRNA] (PMID 26332274)
- CYP2E1 protein affects the susceptibility to the compound (PMID 20127315)
- Plant Extracts promotes the reaction [the compound results in increased expression of CYP2E1 mRNA] (PMID 26332274)
- Acetylcysteine inhibits the reaction [the compound results in increased expression of IL1B mRNA] (PMID 26332274)
- alpha-Tocopherol inhibits the reaction [the compound results in increased expression of IL1B mRNA] (PMID 26332274)
- Plant Extracts inhibits the reaction [the compound results in increased expression of IL1B mRNA] (PMID 26332274)
- the compound results in increased expression of and affects the localization of PLCD1 protein (PMID 12850505)
- the compound inhibits the reaction [3,3'-iminodipropionitrile results in increased expression of TH protein] (PMID 19244277)
- Acetylcysteine inhibits the reaction [the compound results in increased expression of TNF mRNA] (PMID 26332274)
- alpha-Tocopherol inhibits the reaction [the compound results in increased expression of TNF mRNA] (PMID 26332274)
- Plant Extracts inhibits the reaction [the compound results in increased expression of TNF mRNA] (PMID 26332274)
- Acetylcysteine promotes the reaction [the compound results in increased expression of XRCC6 mRNA] (PMID 26332274)
- alpha-Tocopherol promotes the reaction [the compound results in increased expression of XRCC6 mRNA] (PMID 26332274)
- Plant Extracts promotes the reaction [the compound results in increased expression of XRCC6 mRNA] (PMID 26332274)

Effects on cell and tissue processes:
- the compound results in decreased cellular metabolic process, in Astrocytes, Cells, Cultured (PMID 33486070)
- the compound results in decreased cellular metabolic process, in Liver, Cell Line (PMID 33486070)
- Aminooxyacetic Acid promotes the reaction [the compound results in decreased cellular metabolic process], in Astrocytes, Cells, Cultured (PMID 33486070)
- MPST protein affects the reaction [the compound results in decreased cellular metabolic process], in Astrocytes, Cells, Cultured (PMID 33486070)
- MPST protein inhibits the reaction [the compound results in decreased cellular metabolic process], in Astrocytes, Cells, Cultured (PMID 33486070)
- S-Adenosylmethionine inhibits the reaction [the compound results in decreased cellular metabolic process], in Astrocytes, Cells, Cultured (PMID 33486070)
- [sodium bisulfide results in increased abundance of Hydrogen Sulfide] inhibits the reaction [the compound results in decreased cellular metabolic process], in Astrocytes, Cells, Cultured (PMID 33486070)
- Acetylcysteine inhibits the reaction [the compound results in increased DNA modification], in Leukocytes (PMID 26332274)
- Acetylcysteine inhibits the reaction [[the compound results in increased DNA modification] which results in increased abundance of 8-Hydroxy-2'-Deoxyguanosine], in Leukocytes (PMID 26332274)
- the compound results in increased DNA modification, in Leukocytes (PMID 26332274)
- [the compound results in increased DNA modification] which results in increased abundance of 8-Hydroxy-2'-Deoxyguanosine, in Leukocytes (PMID 26332274)
- alpha-Tocopherol inhibits the reaction [the compound results in increased DNA modification], in Leukocytes (PMID 26332274)
- alpha-Tocopherol inhibits the reaction [[the compound results in increased DNA modification] which results in increased abundance of 8-Hydroxy-2'-Deoxyguanosine], in Leukocytes (PMID 26332274)
- Plant Extracts inhibits the reaction [the compound results in increased DNA modification], in Leukocytes (PMID 26332274)
- Plant Extracts inhibits the reaction [[the compound results in increased DNA modification] which results in increased abundance of 8-Hydroxy-2'-Deoxyguanosine], in Leukocytes (PMID 26332274)
- the compound results in decreased hydrogen sulfide biosynthetic process, in Cerebral Cortex (PMID 33486070)
- the compound results in decreased hydrogen sulfide biosynthetic process, in Liver (PMID 33486070)
- the compound affects hydrogen sulfide metabolic process, in Cerebral Cortex (PMID 33486070)
- the compound affects hydrogen sulfide metabolic process, in Liver (PMID 33486070)
- the compound affects hydrogen sulfide metabolic process, in Astrocytes, Cells, Cultured (PMID 33486070)
- the compound affects hydrogen sulfide metabolic process, in Liver, Cell Line (PMID 33486070)
- [the compound affects hydrogen sulfide metabolic process] which results in decreased abundance of Hydrogen Sulfide, in Cerebral Cortex (PMID 33486070)
- [the compound affects hydrogen sulfide metabolic process] which results in decreased abundance of Hydrogen Sulfide, in Liver (PMID 33486070)
- [the compound affects hydrogen sulfide metabolic process] which results in decreased abundance of Hydrogen Sulfide, in Astrocytes, Cells, Cultured (PMID 33486070)
- [the compound affects hydrogen sulfide metabolic process] which results in decreased abundance of Hydrogen Sulfide, in Liver, Cell Line (PMID 33486070)
- the compound affects lipid catabolic process, in Cerebral Cortex (PMID 33486070)
- the compound affects lipid catabolic process, in Liver (PMID 33486070)
- [the compound affects lipid catabolic process] which results in increased abundance of Malondialdehyde, in Cerebral Cortex (PMID 33486070)
- [the compound affects lipid catabolic process] which results in increased abundance of Malondialdehyde, in Liver (PMID 33486070)
- the compound results in increased lipid catabolic process, in Heart (PMID 12850505)
- the compound results in increased lipid catabolic process, in Cerebral Cortex (PMID 12850505)
- [the compound results in increased lipid catabolic process] which affects the localization of PLCB1 protein, in Cerebral Cortex (PMID 12850505)
- [the compound results in increased lipid catabolic process] which affects the localization of PLCD1 protein, in Cerebral Cortex (PMID 12850505)
- [the compound results in increased lipid catabolic process] which results in increased expression of PLCD1 protein, in Heart (PMID 12850505)
- [the compound results in increased lipid catabolic process] which results in increased expression of PLCG1 protein, in Cerebral Cortex (PMID 12850505)
- the compound affects reactive oxygen species metabolic process, in Cerebral Cortex (PMID 33486070)
- the compound affects reactive oxygen species metabolic process, in Liver (PMID 33486070)
- [the compound affects reactive oxygen species metabolic process] which results in increased abundance of Reactive Oxygen Species, in Cerebral Cortex (PMID 33486070)
- [the compound affects reactive oxygen species metabolic process] which results in increased abundance of Reactive Oxygen Species, in Liver (PMID 33486070)

Compound: Acrylonitrile (MeSH D000181)
